Reaction: (R)-lactate + trypanothione = (R)-S-Lactoyltrypanothione + H2O
Not balanced or not checked.

The same reaction in each source database:
- SABIO-RK: H2O + (R)-S-Lactoyltrypanothione = D-Lactate + Reduced trypanothione

Names: hydroxyacylglutathione hydrolase
EC numbers: 3.1.2.6 (hydroxyacylglutathione hydrolase)
Source identifiers: SABIO-RK 10526
MetaNetX MNXR129800
